Mandelate degradation pathway (EAWAG Biocatalysis/Biodegradation Database)

Mandelate Pathway Map
Mandelate racemase (MR) from Pseudomonas putida ATCC 12633 catalyzes the equilibration of the (R)-mandelate and (S)-mandelate (Schafer et al., 1996). In the mandelate pathway, (S)-mandelate dehydrogenase is specific for the (S) enantiomer, thus requiring the racemase to allow (R)-mandelate oxidation to benzoate.
Organisms known to start this pathway: Pseudomonas putida ATCC 12633.

Reactions in order from the starting compound:
1. (R)-Mandelate => (S)-Mandelate; catalysed by mandelate racemase (EC 5.1.2.2); reference: Mitra B, Kallarakal AT, Kozarich JW, Gerlt JA, Clifton JG, Petsko GA, Kenyon GL. Biochemistry (1995) 34(9): 2777-87.
2. (S)-Mandelate + FMN => Benzoylformate + FMNH; catalysed by L-mandelate dehydrogenase (EC 1.1.99.31); rule bt0002: secondary Alcohol to Ketone; reference: Sukumar N, Dewanti AR, Mitra B, Mathews FS. J Biol Chem (2004) 279(5): 3749-57.
3. Benzoylformate + H+ => Benzaldehyde + CO2; catalysed by benzoylformate decarboxylase (EC 4.1.1.7); reference: Polovnikova ES, McLeish MJ, Sergienko EA, Burgner JT, Anderson NL, Bera AK, Jordan F, Kenyon GL, Hasson MS. Biochemistry (2003) 42(7): 1820-30.

Text map:
                  (R)-Mandelate
            Pseudomonas putida ATCC 12633
                        |
                        |
                        | mandelate racemase
                        |
                        |
                        v
                  (S)-Mandelate
                        |
                        |
                        | L-mandelate dehydrogenase
                        |
                        |
                        v                     from the
                  Benzoylformate <---------- Metamitron
                        |                     Pathway
                        |
                        | benzoylformate decarboxylase
                        |
                        |
                        v
                   Benzaldehyde
                        |
                        |
                        |
                        |
                        v
                      to the
                  Toluene Pathway